Data on one enzyme class from the literature (BRENDA) (part 3 of 4)

Li, D.; Park, J.T.; Li, X.; Kim, S.; Lee, S.; Shim, J.H.; Park, S.H.; Cha, J.; Lee, B.H.; Kim, J.W.; Park, K.H. Overexpression and characterization of an extremely thermostable maltogenic amylase, with an optimal temperature of 100 degrees C, from the hyperthermophilic archaeon Staphylothermus marinus (2010), New Biotechnol., 27, 300-307.
Organisms: Geobacillus stearothermophilus
Natural substrates and products: BSMA preferentially hydrolyzes longer branch chains, releasing maltose and glucose from the non-reducing end of the branch chains, and transfers the resulting maltooligosaccharides to the non-reducing ends of the shorter branch chains by forming alpha-1,6-glucosidic linkages
Substrates and products: the enzyme forms highly branched products from branched glucan and branching enzyme-treated tapioca starch
Variants: tapioca starch is modified using branching enzyme, BE, isolated from, Bacillus subtilis strain 168, and Bacillus stearothermophilus maltogenic amylase, BSMA. BE cleaves alpha-1,4 linkages of amylose and amylopectin, and moiety of glycosyl residues are transferred to another amylose and amylopectin to produce branched glucan and branching enzyme-treated tapioca starch by forming alpha-1,6 branch linkages. The product is further modified with BSMA to produce highly-branched tapioca starch with 9.7% of extra branch points, overview
pH optimum: 6 (assay at)
Temperature optimum: 50 °C (assay at)

Kolcuoglu, Y.; Colak, A.; Faiz, O.; Belduz, A. Cloning, expression and characterization of highly thermo- and pH-stable maltogenic amylase from a thermophilic bacterium Geobacillus caldoxylosilyticus TK4 (2010), Process Biochem., 45, 821-828.
Organisms: Parageobacillus caldoxylosilyticus, Parageobacillus caldoxylosilyticus TK4
Substrates and products: beta-cyclodextrin + H2O -> ? [Parageobacillus caldoxylosilyticus, Parageobacillus caldoxylosilyticus TK4]
Metals and ions: 5 mM Zn2+ has no effect on the enzyme activity [Parageobacillus caldoxylosilyticus]
Activators (+): Ca2+ (the enzyme is activated by 15% at 5 mM) [Parageobacillus caldoxylosilyticus]; Mn2+ (the enzyme is activated by 51% at 5 mM) [Parageobacillus caldoxylosilyticus]
Inhibitors (-): Co2+ (the enzyme is inhibited by 23% at 5 mM) [Parageobacillus caldoxylosilyticus]; Cu2+ (the enzyme is inhibited by 15% at 5 mM) [Parageobacillus caldoxylosilyticus]; Fe2+ (the enzyme is inhibited by 28% at 5 mM) [Parageobacillus caldoxylosilyticus]; Li+ (the enzyme is inhibited by 67% at 5 mM) [Parageobacillus caldoxylosilyticus]
Localisation: the enzyme sequence contains no signal sequence [Parageobacillus caldoxylosilyticus]
Subunits: x * 70030, sequence calculation [Parageobacillus caldoxylosilyticus]
Molecular weight: 70030 Da (x * 70030, sequence calculation) [Parageobacillus caldoxylosilyticus]
pH optimum: 7 [Parageobacillus caldoxylosilyticus]
pH range: 6-9 (activity range, profile, overview) [Parageobacillus caldoxylosilyticus]
Temperature optimum: 50 °C [Parageobacillus caldoxylosilyticus]
Temperature range: 30-80 °C (profile, overview) [Parageobacillus caldoxylosilyticus]
Cloning: gene GcaTK4MA, DNA and amino acid sequence determination and analysis, sequence comparison and phylogenetic tree, expression of His6-tagged TK4MA in Escherichia coli strain BL21(DE3), subcloning in Escherichia coli strain JM101 [Parageobacillus caldoxylosilyticus]

Ben Mabrouk, S.; Aghajari, N.; Ben Ali, M.; Ben Messaoud, E.; Juy, M.; Haser, R.; Bejar, S. Enhancement of the thermostability of the maltogenic amylase MAUS149 by Gly312Ala and Lys436Arg substitutions (2011), Biores. Technol., 102, 1740-1746.
Organisms: Bacillus sp. (in: Bacteria), Bacillus sp. (in: Bacteria) US149
Substrates and products: beta-cyclodextrin + H2O -> alpha-maltose + alpha-D-glucose (highest catalytic efficiency) [Bacillus sp. (in: Bacteria), Bacillus sp. (in: Bacteria) US149]; pullulan + H2O -> ? [Bacillus sp. (in: Bacteria), Bacillus sp. (in: Bacteria) US149]; starch + H2O -> alpha-maltose + ? [Bacillus sp. (in: Bacteria), Bacillus sp. (in: Bacteria) US149]
Variants: G312A (the mutant has an optimal temperature of 45°C instead of the 40°C for the wild type enzyme) [Bacillus sp. (in: Bacteria)]; G312A/K436R (the half-life time at 55°C increase from 15 to 25 min for the double mutant) [Bacillus sp. (in: Bacteria)]; K436R (the mutant has an optimal temperature of 45°C instead of the 40°C for the wild type enzyme) [Bacillus sp. (in: Bacteria)]
Subunits: x * 67500, SDS-PAGE [Bacillus sp. (in: Bacteria)]
Molecular weight: 67500 Da (x * 67500, SDS-PAGE) [Bacillus sp. (in: Bacteria)]
pH optimum: 6.5 (wild type enzyme) [Bacillus sp. (in: Bacteria)]
Temperature optimum: 40 °C [Bacillus sp. (in: Bacteria)]
Thermal stability: 50-55 °C (after incubation for 2 h at 50°C, the wild type enzyme retains 35% of its initial activity. The wild type enzyme has a half-life of 15 min at 55°C) [Bacillus sp. (in: Bacteria)]

Bijttebier, A.; Goesaert, H.; Delcour, J. Hydrolysis of amylopectin by amylolytic enzymes: structural analysis of the residual amylopectin population (2010), Carbohydr. Res., 345, 235-242.
Organisms: Geobacillus stearothermophilus
Substrates and products: amylopectin + H2O -> ? (the maltogenic Bacillus stearothermophilus alpha-amylase preferentially hydrolyses the exterior chains of amylopectin. However, during the later phases, the enzyme also hydrolyses inner chains, presumably with a high multiple attack action); gelatinised waxy maize starch + H2O -> alpha-maltose + ? (product: main product)

Li, X.; Li, D.; Park, S.; Gao, C.; Park, K.; Gu, L. Identification and antioxidative properties of transglycosylated puerarins synthesised by an archaeal maltogenic amylase (2011), Food Chem., 124, 603-608.
Organisms: Thermofilum pendens
Substrates and products: beta-cyclodextrin + H2O -> alpha-maltose + alpha-D-glucose (hydrolytic activity); puerarin + beta-cyclodextrin -> daidzein 8-C-glucosyl-(alpha-glucosyl)n-1 (transglycosylation activity); starch + H2O -> ? (the enzyme shows a substrate hydrolysis preference for cyclodextrins over starch)

Jung, J.H.; Seo, D.H.; Holden, J.F.; Park, C.S. Maltose-forming alpha-amylase from the hyperthermophilic archaeon Pyrococcus sp. ST04 (2014), Appl. Microbiol. Biotechnol., 98, 2121-2131.
Organisms: Pyrococcus sp., Pyrococcus sp. ST04
Substrates and products: 4-nitrophenyl alpha-D-maltohexaoside + H2O -> 4-nitrophenol + maltohexaose [Pyrococcus sp.]; amylopectin + H2O -> maltose + ? (the enzyme recognized maltose units with alpha-1,4 and alpha-1,6 linkages in polysaccharides (e.g., starch, amylopectin, and glycogen) and hydrolyzes pullulan very poorly. Branched cyclodextrin is only hydrolyzed along its branched maltooligosaccharides. 6-O-D-glucosyl-beta-cyclodextrin and beta-cyclodextrin are resistant. Exo-type glucan hydrolase with alpha-1,4- and alpha-1,6-glucan hydrolytic activities; product: maltose is the primary end product of hydrolysis) [Pyrococcus sp., Pyrococcus sp. ST04]; glycogen + H2O -> maltose + ? (the enzyme recognized maltose units with alpha-1,4 and alpha-1,6 linkages in polysaccharides (e.g., starch, amylopectin, and glycogen) and hydrolyzes pullulan very poorly. Branched cyclodextrin is only hydrolyzed along its branched maltooligosaccharides. 6-O-D-glucosyl-beta-cyclodextrin and beta-cyclodextrin are resistant.Exo-type glucan hydrolase with alpha-1,4- and alpha-1,6-glucan hydrolytic activities; product: maltose is the primary end product of hydrolysis) [Pyrococcus sp.]; maltopentaose + H2O -> maltose + D-glucose + ? [Pyrococcus sp.]; maltotetraose + H2O -> 2 maltose [Pyrococcus sp., Pyrococcus sp. ST04]; maltotriose + H2O -> maltose + D-glucose (highest hydrolysis activities are on the alpha-1,4-glycosidic linkage of maltotriose (1.25 U/mg) and the alpha-1,6-glycosidic bond of 6-O-maltosyl-beta-cyclodextrin) [Pyrococcus sp., Pyrococcus sp. ST04]; an exo-type maltose-forming alpha-amylase acting on the non-reducing end of the substrates and requires at least a G2 unit at its working sites of substrates. When the length of the branch is longer than G2 in the substrate, the enzyme primarily attacks alpha-1,4-glycosidic linkages in the long branch and cleaves off G2 unit until it reaches the final G2, and then it performs a debranching reaction by acting on alpha-1,6-glycosidic bonds at branching points [Pyrococcus sp., Pyrococcus sp. ST04]; starch + H2O -> maltose + ? (the enzyme recognized maltose units with alpha-1,4 and alpha-1,6 linkages in polysaccharides (e.g., starch, amylopectin, and glycogen) and hydrolyzes pullulan very poorly. Branched cyclodextrin is only hydrolyzed along its branched maltooligosaccharides. 6-O-D-glucosyl-beta-cyclodextrin and beta-cyclodextrin are resistant.Exo-type glucan hydrolase with alpha-1,4- and alpha-1,6-glucan hydrolytic activities; product: maltose is the primary end product of hydrolysis) [Pyrococcus sp., Pyrococcus sp. ST04]
Inhibitors (-): Cd2+ [Pyrococcus sp.]; Cu2+ [Pyrococcus sp.]; maltose (competitive) [Pyrococcus sp.]
Ki: 0.7 mM for maltose (pH 5.0, 90°C) [Pyrococcus sp.]
KM: 8.4 mM for maltotriose (pH 5.0, 90°C) [Pyrococcus sp.]; 18.8 mM for maltotetraose (pH 5.0, 90°C) [Pyrococcus sp.]; 21.2 mM for maltopentaose (pH 5.0, 90°C) [Pyrococcus sp.]
kcat: 0.0017 s-1 for maltopentaose (pH 5.0, 90°C) [Pyrococcus sp.]; 0.0033 s-1 for maltotetraose (pH 5.0, 90°C) [Pyrococcus sp.]; 6.35 s-1 for maltotriose (pH 5.0, 90°C) [Pyrococcus sp.]
kcat/KM: 0.000078 mM-1 s-1 for maltopentaose (pH 5.0, 90°C) [Pyrococcus sp.]; 0.000193 mM-1 s-1 for maltotetraose (pH 5.0, 90°C) [Pyrococcus sp.]; 0.76 mM-1 s-1 for maltotriose (pH 5.0, 90°C) [Pyrococcus sp.]
Specific activity: 1.25 µmol/min/mg (pH 5.0, 90°C, substrate: maltotriose) [Pyrococcus sp.]
Function: physiological function (the enzyme may have a role in regulating the concentration of maltose during maltodextrin metabolism) [Pyrococcus sp.]
Subunits: homotetramer (4 * 70000, SDS-PAGE) [Pyrococcus sp.]; homotetramer (4 * 70191, calculated from sequence) [Pyrococcus sp.]
Molecular weight: 70000 Da (4 * 70000, SDS-PAGE) [Pyrococcus sp.]; 70191 Da (4 * 70191, calculated from sequence) [Pyrococcus sp.]; 260000 Da (gel filtration) [Pyrococcus sp.]
pH optimum: 5 (substrate: maltotriose) [Pyrococcus sp.]
pH range: 4-6 (pH 4.0: less than 10% of maximal activity, pH 6.0: about 40% of maximal activity) [Pyrococcus sp.]
Temperature optimum: 90-95 °C [Pyrococcus sp.]
Thermal stability: 75 °C (half-life: 254 min) [Pyrococcus sp.]; 85 °C (half-life: 72 min) [Pyrococcus sp.]
Cloning: expressed in Escherichia coli [Pyrococcus sp.]

Jeon, E.J.; Jung, J.H.; Seo, D.H.; Jung, D.H.; Holden, J.F.; Park, C.S. Bioinformatic and biochemical analysis of a novel maltose-forming alpha-amylase of the GH57 family in the hyperthermophilic archaeon Thermococcus sp. CL1 (2014), Enzyme Microb. Technol., 60, 9-15.
Organisms: Thermococcus sp., Thermococcus sp. CL1
Substrates and products: amylopectin + H2O -> maltose + ? (the enzyme only releases maltose from polymers such as soluble starch, amylopectin, and glycogen, while maltose is rarely detected from reaction with amylose and pullulan) [Thermococcus sp.]; glycogen + H2O -> maltose + ? (the enzyme only releases maltose from polymers such as soluble starch, amylopectin, and glycogen, while maltose is rarely detected from reaction with amylose and pullulan) [Thermococcus sp.]; maltopentaose + H2O -> 2 maltose + D-glucose (the enzyme displays dual hydrolysis activity toward alpha-1,4- and alpha-1,6-glycosidic linkages, the catalytic efficiency of 6-O-maltosyl-beta-cyclodextrin is 16fold higher than that of maltotriose. Compared to the kcat/Km value toward maltotriose, the values for longer substrates such as maltotetraose and maltopentaose are negligible) [Thermococcus sp.]; maltotetraose + H2O -> 2 maltose (the enzyme displays dual hydrolysis activity toward alpha-1,4- and alpha-1,6-glycosidic linkages, the catalytic efficiency of 6-O-maltosyl-beta-cyclodextrin is 16fold higher than that of maltotriose. Compared to the kcat/Km value toward maltotriose, the values for longer substrates such as maltotetraose and maltopentaose are negligible) [Thermococcus sp.]; maltotriose + H2O -> maltose + D-glucose (the enzyme displays dual hydrolysis activity toward alpha-1,4- and alpha-1,6-glycosidic linkages, the catalytic efficiency of 6-O-maltosyl-beta-cyclodextrin is 16fold higher than that of maltotriose. Compared to the kcat/Km value toward maltotriose, the values for longer substrates such as maltotetraose and maltopentaose are negligible) [Thermococcus sp.]; soluble starch + H2O -> maltose + ? (the enzyme only releases maltose from polymers such as soluble starch, amylopectin, and glycogen, while maltose is rarely detected from reaction with amylose and pullulan) [Thermococcus sp.]
KM: 4.25 mM for maltotriose (pH 5.0, 85°C) [Thermococcus sp.]; 16.2 mM for maltopentaose (pH 5.0, 85°C) [Thermococcus sp.]; 18.2 mM for maltotetraose (pH 5.0, 85°C) [Thermococcus sp.]
kcat: 3.85 s-1 for maltopentaose (pH 5.0, 85°C) [Thermococcus sp.]; 3.95 s-1 for maltotetraose (pH 5.0, 85°C) [Thermococcus sp.]; 11.45 s-1 for maltotriose (pH 5.0, 85°C) [Thermococcus sp.]
kcat/KM: 0.22 mM-1 s-1 for maltotetraose (pH 5.0, 85°C) [Thermococcus sp.]; 0.24 mM-1 s-1 for maltopentaose (pH 5.0, 85°C) [Thermococcus sp.]; 2.7 mM-1 s-1 for maltotriose (pH 5.0, 85°C) [Thermococcus sp.]
Localisation: intracellular [Thermococcus sp.]
Subunits: monomer (1 * 70000, SDS-PAGE) [Thermococcus sp.]
Molecular weight: 67120 Da [Thermococcus sp.]; 70000 Da (1 * 70000, SDS-PAGE) [Thermococcus sp.]
pH optimum: 5 (alpha-1,4-glycosidic linkage hydrolysis) [Thermococcus sp.]; 6 (alpha-1,6-glycosidic linkage hydrolysis) [Thermococcus sp.]
pH range: 4-6 (pH 4.0: about 85% of maximal activity, pH 6.0: about 60% of maximal activity, alpha-1,4-glycosidic linkage hydrolysis of maltotriose) [Thermococcus sp.]; 4-8 (pH 4.0: about 50% of maximal activity, pH 8.0: about 70% of maximal activity, alpha-1,6-glycosidic linkage hydrolysis of 6-O-maltotetraosyl-beta-cyclodextrin) [Thermococcus sp.]
Temperature optimum: 85 °C (alpha-1,4-glycosidic linkage hydrolysis) [Thermococcus sp.]; 98 °C (alpha-1,6-glycosidic linkage hydrolysis) [Thermococcus sp.]
Temperature range: 60-95 °C (60°C; about 50% of maximal activity, 60°C: about 60% of maximal activity, alpha-1,4-glycosidic linkage hydrolysis of maltotriose) [Thermococcus sp.]; 80-98 °C (activity at 80°C is about 50% compared to the activity at 98°C, alpha-1,6-glycosidic linkage hydrolysis of 6-O-maltotetraosyl-beta-cyclodextrin) [Thermococcus sp.]
Thermal stability: 67 °C (melting temperature at pH 4.0) [Thermococcus sp.]; 85 °C (the half-life is 69 min, 225 min, and 255 min at pH 5.0, pH 6.0, and pH 7.0) [Thermococcus sp.]; 91 °C (melting temperature at pH 5.0) [Thermococcus sp.]; 105 °C (melting temperature at pH 6.0) [Thermococcus sp.]
Cloning: expressed the gene in Escherichia coli [Thermococcus sp.]

Jun, S.Y.; Kim, J.S.; Choi, K.H.; Cha, J.; Ha, N.C. Structure of a novel alpha-amylase AmyB from Thermotoga neapolitana that produces maltose from the nonreducing end of polysaccharides (2013), Acta Crystallogr. Sect. D, 69, 442-450.
Organisms: Thermotoga neapolitana
Substrates and products: 4-nitrophenyl beta-D-glucoside + H2O -> 4-nitrophenol + D-glucose (poor substrate); 4-nitrophenyl maltopyranoside + H2O -> 4-nitrophenol + maltose (excellent substrate); amylopectin + H2O -> maltose + ?; amylose + H2O -> maltose + ?; glycogen + H2O -> maltose + ?; maltotriose + H2O -> maltose + D-glucose; does not hydrolyze cyclodextrin, pullulan and acarbose; starch + H2O -> maltose + ?
Inhibitors (-): not inhibited by acarbose
Variants: D135A (inactive); D169N (inactive)
Subunits: x * 50000, SDS-PAGE
Molecular weight: 50000 Da (x * 50000, SDS-PAGE)
Crystal structure: sitting drop vapor diffusion method
Cloning: expressed in Escherichia coli BL21(DE3) cells
Purification: HiTrap SP column chromatography and Superdex 200 gel filtration

Park, K.H.; Jung, J.H.; Park, S.G.; Lee, M.E.; Holden, J.F.; Park, C.S.; Woo, E.J. Structural features underlying the selective cleavage of a novel exo-type maltose-forming amylase from Pyrococcus sp. ST04 (2014), Acta Crystallogr. Sect. D, 70, 1659-1668.
Organisms: Pyrococcus sp., Pyrococcus sp. ST04
Substrates and products: maltotriose + H2O -> maltose + D-glucose [Pyrococcus sp., Pyrococcus sp. ST04]; acarbose is not cleaved by the enzyme [Pyrococcus sp., Pyrococcus sp. ST04]; the enzyme hydrolyzes both alpha-1,4-glucosidic and alpha-1,6-glucosidic linkages of substrates, recognizing only maltose units, in an exo-type manner [Pyrococcus sp., Pyrococcus sp. ST04]
Inhibitors (-): acarbose (about 80% residual activity at 1 mM) [Pyrococcus sp.]; maltose (about 75% residual activity at 1 mM) [Pyrococcus sp.]; not inhibited by panose and isomaltose [Pyrococcus sp.]
Variants: E580Q (strongly reduced activity compared to the wild type enzyme) [Pyrococcus sp.]; F218A (the mutant shows wild type activity with alpha-1,6-glycosidic bond hydrolysis and about 4fold increased activity with alpha-1,4-glycosidic bond hydrolysis compared to the wild type enzyme) [Pyrococcus sp.]; F452A (inactive) [Pyrococcus sp.]; W453A (strongly reduced activity compared to the wild type enzyme) [Pyrococcus sp.]
Subunits: monomer [Pyrococcus sp.]
Crystal structure: sitting drop vapor diffusion method, using 1.0 M ammonium citrate dibasic, 0.8 M sodium acetate trihydrate pH 4.6 [Pyrococcus sp.]
Cloning: expressed in Escherichia coli BL21-CodonPlus(DE3)-RP cells [Pyrococcus sp.]

Miao, M.; Xiong, S.; Ye, F.; Jiang, B.; Cui, S.W.; Zhang, T. Development of maize starch with a slow digestion property using maltogenic alpha-amylase (2014), Carbohydr. Polym., 103, 164-169.
Organisms: Geobacillus stearothermophilus
Natural substrates and products: amylopectin + H2O -> maltose + ?; amylose + H2O -> maltose + ?
Substrates and products: maize starch + H2O -> maltose + ?

Derde, L.J.; Gomand, S.V.; Courtin, C.M.; Delcour, J.A. Characterisation of three starch degrading enzymes: thermostable beta-amylase, maltotetraogenic and maltogenic alpha-amylases (2012), Food Chem., 135, 713-721.
Organisms: Geobacillus stearothermophilus
Substrates and products: amylopectin + H2O -> maltose + ?; azurine cross-linked amylose + H2O -> maltose + ?; maize starch + H2O -> maltose + ?; soluble starch + H2O -> maltose + ?
Subunits: x * 70000, SDS-PAGE
Molecular weight: 70000 Da (x * 70000, SDS-PAGE)
Temperature optimum: 60 °C
Thermal stability: 20-70 °C (the enzyme shows 80% of the initial activity after an incubation time of 30 min without substrate in the temperature range of 20-70°C)

Van Steertegem, B.; Pareyt, B.; Brijs, K.; Delcour, J.A. Combined impact of Bacillus stearothermophilus maltogenic alpha-amylase and surfactants on starch pasting and gelation properties (2013), Food Chem., 139, 1113-1120.
Organisms: Geobacillus stearothermophilus
Substrates and products: gelatinised starch + H2O -> maltose + ?; wheat starch + H2O -> maltose + ?
Inhibitors (-): sodium stearoyl lactylate

Li, X.; Li, D.; Tian, H.; Park, K. Reducing retrogradation of gelatinized rice starch and rice meal under low temperature storage by addition of extremely thermostable maltogenic amylase during their cooking (2014), Food Res. Int., 62, 1134-1140.
Organisms: Thermofilum pendens
Substrates and products: amylopectin + H2O -> maltose + ?; amylose + H2O -> maltose + ? (high preference toward amylose compared to amylopectin); gelatinized rice starch + H2O -> maltose + ?; polished rice grain + H2O -> maltose + ?; rice meal + H2O -> maltose + ?
kcat: 4.01 s-1 for amylopectin (at pH 5.5 and 90°C); 4.21 s-1 for amylose (at pH 5.5 and 90°C)

Khemakhem, B.; Fendri, I.; Dahech, I.; Belghuith, K.; Kammoun, R.; Mejdoub, H. Purification and characterization of a maltogenic amylase from Fenugreek (Trigonella foenum graecum) seeds using the Box Benkhen Design (BBD) (2013), Ind. Crops Prod., 43, 334-339.
Organisms: Trigonella foenum-graecum
Natural substrates and products: starch + H2O -> maltose + ?
Metals and ions: Co2+ (increases the activity at low concentrations (1 and 2 mM)); Fe2+ (increases the activity at low concentrations (1 and 2 mM))
Inhibitors (-): Ca2+ (partial inactivation); Mn2+ (strong inhibition); Zn2+ (strong inhibition)
Source tissue: seed
Subunits: x * 68000, SDS-PAGE
Molecular weight: 68000 Da (x * 68000, SDS-PAGE)
pH optimum: 5
pH range: 4-8 (more than 70% activity between pH 4.0 and 7.0, about 40% activity at pH 8.0)
Temperature optimum: 60 °C
Temperature range: 40-65 °C (more than 50% activity between 40 and 65°C)
pH stability: 5-10 (the enzyme retains 100% of its activity when incubated for 24 h in a pH range between 5.0 and 10.0)
Thermal stability: 60 °C (the enzyme is rapidly inactivated at temperature above 60°C and is totally inactivated at 60°C within 60 min in the absence of the substrate. However, in the presence of 1% (w/v) of soluble starch, the half time rises from approximately 10 to 60 min at 60°C)
Purification: ammonium sulfate precipitation and MonoQ Sepharose column chromatography

Nasrollahi, S.; Golalizadeh, L.; Sajedi, R.H.; Taghdir, M.; Asghari, S.M.; Rassa, M. Substrate preference of a Geobacillus maltogenic amylase: a kinetic and thermodynamic analysis (2013), Int. J. Biol. Macromol., 60, 1-9.
Organisms: Geobacillus sp.
Substrates and products: alpha-cyclodextrin + H2O -> ? (high specificity for alpha-cyclodextrin); amylopectin + H2O -> ?; amylose + H2O -> ?; beta-cyclodextrin + H2O -> ?; gamma-cyclodextrin + H2O -> ?; glycogen + H2O -> ?; starch + H2O -> ?
Metals and ions: Ca2+ (about 143.8% activity at 1 mM); K+ (about 186.6% activity at 1 mM); Li+ (about 166.5% activity at 1 mM); Sn4+ (about 121% activity at 1 mM)
Inhibitors (-): Al3+ (about 3.0% residual activity at 10 mM); Ba2+ (about 0.5% residual activity at 10 mM); Ca2+ (about 32% residual activity at 10 mM); Co2+ (about 1.1% residual activity at 10 mM); Cr3+ (about 22.2% residual activity at 10 mM); EDTA (complete inhibition at 10 mM); Fe2+ (about 0.4% residual activity at 10 mM); Hg2+ (about 2.7% residual activity at 10 mM); Li+ (about 41% residual activity at 10 mM); Mg2+ (about 1.4% residual activity at 10 mM); Mn2+ (about 1.5% residual activity at 10 mM); Na+ (about 1.7% residual activity at 10 mM); Ni2+ (about 0.7% residual activity at 10 mM); Sn4+ (about 89.3% residual activity at 10 mM)
kcat: 15.38 s-1 for amylopectin (in sodium-acetate buffer (50 mM, pH 6.0), at 60°C); 62.82 s-1 for amylose (in sodium-acetate buffer (50 mM, pH 6.0), at 60°C); 225.6 s-1 for gamma-cyclodextrin (in sodium-acetate buffer (50 mM, pH 6.0), at 60°C); 280.8 s-1 for beta-cyclodextrin (in sodium-acetate buffer (50 mM, pH 6.0), at 60°C); 500 s-1 for alpha-cyclodextrin (in sodium-acetate buffer (50 mM, pH 6.0), at 60°C)
Subunits: x * 65000, SDS-PAGE
Molecular weight: 65000 Da (x * 65000, SDS-PAGE)
pH optimum: 6
pH range: 5-9 (about 35% activity at pH 5.0, 100% activity at pH 6.0, about 85% activity at pH 7.0, about 60% activity at pH 8.0, about 40% activity at pH 9.0)
Temperature optimum: 55-65 °C
Temperature range: 40-70 °C (about 40% activity at 40°C, about 80% activity at 50°C, 100% activity at 60°C, about 30% activity at 70°C)
Thermal stability: 55-75 °C (the enzyme remains stable for up to 60 min at 55°C, after 60 min at 60 and 65°C the enzyme shows 75% activity, while after 20 min at 70 and 75°C the enzyme is inactive)
Cloning: expressed in Escherichia coli BL21(DE3) cells
Purification: Ni-NTA agarose column chromatography

Jung, T.Y.; Li, D.; Park, J.T.; Yoon, S.M.; Tran, P.L.; Oh, B.H.; Janecek, ?.; Park, S.G.; Woo, E.J.; Park, K.H. Association of novel domain in active site of archaic hyperthermophilic maltogenic amylase from Staphylothermus marinus (2012), J. Biol. Chem., 287, 7979-7989.
Organisms: Staphylothermus marinus, Staphylothermus marinus DSM 3639
Substrates and products: alpha-cyclodextrin + H2O -> ? [Staphylothermus marinus, Staphylothermus marinus DSM 3639]; amylopectin + H2O -> maltose + D-glucose [Staphylothermus marinus, Staphylothermus marinus DSM 3639]; amylose + H2O -> maltose + D-glucose [Staphylothermus marinus, Staphylothermus marinus DSM 3639]; beta-cyclodextrin + H2O -> ? [Staphylothermus marinus, Staphylothermus marinus DSM 3639]; gamma-cyclodextrin + H2O -> ? [Staphylothermus marinus, Staphylothermus marinus DSM 3639]
KM: 0.43 mM for alpha-cyclodextrin (pH and temperature not specified in the publication) [Staphylothermus marinus]; 1.48 mM for beta-cyclodextrin (pH and temperature not specified in the publication) [Staphylothermus marinus]; 2.68 mM for gamma-cyclodextrin (pH and temperature not specified in the publication) [Staphylothermus marinus]
kcat: 0.59 s-1 for amylose (pH and temperature not specified in the publication) [Staphylothermus marinus]; 0.8 s-1 for amylopectin (pH and temperature not specified in the publication) [Staphylothermus marinus]; 1.45 s-1 for alpha-cyclodextrin (pH and temperature not specified in the publication) [Staphylothermus marinus]; 5.36 s-1 for beta-cyclodextrin (pH and temperature not specified in the publication) [Staphylothermus marinus]; 29.1 s-1 for gamma-cyclodextrin (pH and temperature not specified in the publication) [Staphylothermus marinus]
kcat/KM: 3.37 mM-1 s-1 for alpha-cyclodextrin (pH and temperature not specified in the publication) [Staphylothermus marinus]; 3.62 mM-1 s-1 for beta-cyclodextrin (pH and temperature not specified in the publication) [Staphylothermus marinus]; 10.86 mM-1 s-1 for gamma-cyclodextrin (pH and temperature not specified in the publication) [Staphylothermus marinus]
Temperature optimum: 100 °C [Staphylothermus marinus]
Thermal stability: 109 °C (109°C melting temperature with enzymatic activity under acidic conditions (pH 3.5-5.0)) [Staphylothermus marinus]
Crystal structure: sitting drop vapor diffusion method, using 12% (w/v) polyethylene glycol 4000, 2% (v/v) isopropyl alcohol, 0.1 M ADA, pH 6.5, and 0.1 M Li2SO4 [Staphylothermus marinus]
Cloning: expressed in Escherichia coli MC1061 cells [Staphylothermus marinus]
Purification: Ni-NTA column chromatography [Staphylothermus marinus]

Ben Mabrouk, S.; Ayadi, D.Z.; Ben Hlima, H.; Bejar, S. Thermostability improvement of maltogenic amylase MAUS149 by error prone PCR (2013), J. Biotechnol., 168, 601-606.
Organisms: Bacillus sp. (in: Bacteria), Bacillus sp. (in: Bacteria) US149
Natural substrates and products: starch + H2O -> ? [Bacillus sp. (in: Bacteria), Bacillus sp. (in: Bacteria) US149]
Substrates and products: beta-cyclodextrin + H2O -> ? [Bacillus sp. (in: Bacteria), Bacillus sp. (in: Bacteria) US149]; pullulan + H2O -> ? [Bacillus sp. (in: Bacteria), Bacillus sp. (in: Bacteria) US149]
Variants: D46V/P78L/V145A/K548E (the half-life times for the mutant at 50°C and 55°C are 70 min and 25 min, compared to 30 min and 13 min for the wild type, respectively) [Bacillus sp. (in: Bacteria)]
Temperature optimum: 40 °C [Bacillus sp. (in: Bacteria)]
Temperature range: 20-55 °C (more than 50% activity between 20 and 50°C, at 55°C the enzyme retains 38% of activity) [Bacillus sp. (in: Bacteria)]
Thermal stability: 50-55 °C (the half-life times for the wild type enzyme at 50°C and 55°C are 30 min and 13 min, respectively) [Bacillus sp. (in: Bacteria)]
Cloning: expressed in Escherichia coli DH5alpha cells [Bacillus sp. (in: Bacteria)]
Purification: ammonium sulfate precipitation and UNO-Q12 anion exchange column chromatography [Bacillus sp. (in: Bacteria)]

Ben Mabrouk, S.; Ayadi-Zouari, D.; Ben Hlima, H.; Bejar, S. Changes in the catalytic properties and substrate specificity of Bacillus sp. US149 maltogenic amylase by mutagenesis of residue 46 (2013), J. Ind. Microbiol. Biotechnol., 40, 947-953.
Organisms: Bacillus sp. (in: Bacteria), Bacillus sp. (in: Bacteria) US149
Substrates and products: beta-cyclodextrin + H2O -> ? [Bacillus sp. (in: Bacteria), Bacillus sp. (in: Bacteria) US149]; potato starch + H2O -> ? [Bacillus sp. (in: Bacteria), Bacillus sp. (in: Bacteria) US149]; pullulan + H2O -> ? [Bacillus sp. (in: Bacteria), Bacillus sp. (in: Bacteria) US149]
Variants: D46G (the mutant behaves similar to the wild type enzyme regarding thermoactivity, thermostability and pH profile. The Km values of the mutant for all substrates are strongly increased compared to the wild type enzyme) [Bacillus sp. (in: Bacteria)]; D46N (the mutant behaves similar to the wild type enzyme regarding kinetic parameters, thermoactivity, thermostability and pH profile) [Bacillus sp. (in: Bacteria)]; D46V (the mutant behaves similar to the wild type enzyme regarding thermoactivity, thermostability and pH profile. The affinity and catalytic efficiency of the mutant toward beta-cyclodextrin are increased 5fold as compared with the wild type enzyme) [Bacillus sp. (in: Bacteria)]
Subunits: x * 67500, SDS-PAGE [Bacillus sp. (in: Bacteria)]
Molecular weight: 67500 Da (x * 67500, SDS-PAGE) [Bacillus sp. (in: Bacteria)]
pH optimum: 6.5 [Bacillus sp. (in: Bacteria)]
Temperature optimum: 40 °C [Bacillus sp. (in: Bacteria)]
Thermal stability: 55 °C (half-life at 55°C is about 15 min) [Bacillus sp. (in: Bacteria)]
Cloning: expressed in Escherichia coli DH5alpha cells [Bacillus sp. (in: Bacteria)]
Purification: ammonium sulfate precipitation and fast-performance liquid chromatography [Bacillus sp. (in: Bacteria)]

Samant, S.; Gupta, G.; Karthikeyan, S.; Haq, S.F.; Nair, A.; Sambasivam, G.; Sukumaran, S. Effect of codon-optimized E. coli signal peptides on recombinant Bacillus stearothermophilus maltogenic amylase periplasmic localization, yield and activity (2014), J. Ind. Microbiol. Biotechnol., 41, 1435-1442.
Organisms: Geobacillus stearothermophilus
Substrates and products: maltotriose + H2O -> maltose + D-glucose
Subunits: x * 70000, SDS-PAGE
Molecular weight: 70000 Da (x * 70000, SDS-PAGE)
Cloning: expressed in the periplasm of Escherichia coli BL21(DE3) cells
Application: food industry (the enzyme is used in baking and brewing industry)

Enzyme: EC 3.2.1.133: glucan 1,4-alpha-maltohydrolase.
Li 2010b, Names used: BSMA; maltogenic amylase
Kolcuoglu 2010, Protein: C0LZ63 (gene GcaTK4MA; gene GcaTK4MA) [Parageobacillus caldoxylosilyticus, Parageobacillus caldoxylosilyticus TK4]
Kolcuoglu 2010, Names used: MAase [Parageobacillus caldoxylosilyticus]; maltogenic amylase [Parageobacillus caldoxylosilyticus]; the enzyme belongs to a subclass of cyclodextrin-hydrolyzing enzymes, belonging to glycoside hydrolase family 13, GH13 [Parageobacillus caldoxylosilyticus]; TK4MA [Parageobacillus caldoxylosilyticus]
Ben Mabrouk 2011, Protein: ma (A7DWA8) [Bacillus sp. (in: Bacteria), Bacillus sp. (in: Bacteria) US149]
Ben Mabrouk 2011, Names used: maltogenic amylase [Bacillus sp. (in: Bacteria)]; MAUS149 [Bacillus sp. (in: Bacteria)]
Bijttebier 2010, Names used: maltogenic alpha-amylase; Novamyl (commercial preparation)
Li 2011, Names used: maltogenic amylase
Jung 2014, Protein: I3RE04 [Pyrococcus sp., Pyrococcus sp. ST04]
Jung 2014, Names used: PSMA (Pyrococcus sp. ST04 maltose-forming alpha-amylase) [Pyrococcus sp.]
Jeon 2014, Protein: CL1_0868 (I3ZTN9) [Thermococcus sp., Thermococcus sp. CL1]
Jeon 2014, Names used: TCMA [Thermococcus sp.]
Jun 2013, Protein: amyB (B5ARZ9)
Jun 2013, Names used: alpha-amylase; AmyB; maltogenic amylase
Park 2014, Protein: I3RE04 [Pyrococcus sp., Pyrococcus sp. ST04]
Park 2014, Names used: maltose-forming alpha-amylase [Pyrococcus sp.]
Miao 2014, Names used: glucan 1,4-alpha-maltohydrolase; maltogenic alpha-amylase; Novamyl (commercial preparation)
Derde 2012, Names used: maltogenic alpha-amylase; Novamyl (commercial preparation)
Van Steertegem 2013, Names used: maltogenic alpha-amylase; Novamyl (commercial preparation)
Li 2014, Names used: MAase; maltogenic amylase
Khemakhem 2013, Protein: fenugreek
Khemakhem 2013, Names used: maltogenic amylase
Nasrollahi 2013, Protein: E0X988
Nasrollahi 2013, Names used: MAase; maltogenic amylase
Jung 2012, Protein: Smar_0613 (A3DM60) [Staphylothermus marinus, Staphylothermus marinus DSM 3639]
Jung 2012, Names used: maltogenic amylase [Staphylothermus marinus]
Ben Mabrouk 2013a, Protein: ma (A7DWA8) [Bacillus sp. (in: Bacteria), Bacillus sp. (in: Bacteria) US149]
Ben Mabrouk 2013a, Names used: maltogenic amylase [Bacillus sp. (in: Bacteria)]; MAUS149 [Bacillus sp. (in: Bacteria)]
Ben Mabrouk 2013b, Protein: ma (A7DWA8) [Bacillus sp. (in: Bacteria), Bacillus sp. (in: Bacteria) US149]
Ben Mabrouk 2013b, Names used: MAase [Bacillus sp. (in: Bacteria)]; maltogenic amylase [Bacillus sp. (in: Bacteria)]; MAUS149 [Bacillus sp. (in: Bacteria)]
Samant 2014, Names used: maltogenic amylase